Reaction: NADH + benzamidoxime + H(+) = benzamidine + NAD(+) + H2O
Mass and charge balanced.
Compounds:
- NADH (MNXM10; chebi:57945), C21H27N7O14P2, charge -2, SMILES NC(=O)C1=CN([C@@H]2O[C@H](COP(=O)([O-])OP(=O)([O-])OC[C@H]3O[C@@H](N4C=NC5=C4N=CN=C5N)[C@H](O)[C@@H]3O)[C@@H](O)[C@H]2O)C=CC1
- benzamidoxime (MNXM152576; chebi:83354), C7H8N2O, charge 0, SMILES NC(=NO)C1=CC=CC=C1
- H(+) (MNXM1; mnx:PROTON), H, charge 1, SMILES [H+]
- benzamidine (MNXM43484; chebi:41033), C7H8N2, charge 0, SMILES N=C(N)C1=CC=CC=C1
- NAD(+) (MNXM8; chebi:57540), C21H26N7O14P2, charge -1, SMILES NC(=O)C1=CC=C[N+]([C@@H]2O[C@H](COP(=O)([O-])OP(=O)([O-])OC[C@H]3O[C@@H](N4C=NC5=C4N=CN=C5N)[C@H](O)[C@@H]3O)[C@@H](O)[C@H]2O)=C1
- H2O (WATER; mnx:WATER), H2O, charge 0, SMILES [H]O[H]

The same reaction in each source database:
- SABIO-RK: NADH + H+ + Benzamidoxime = NAD+ + H2O + Benzamidine

Names: molybdenum cofactor sulfurtransferase
EC numbers: 1.7; 2.8.1.9 (molybdenum cofactor sulfurtransferase)
Source identifiers: SABIO-RK 15837
MetaNetX MNXR195215
